Pathway figure: Recycling of 11-cis retinal (RAL) for rods (A) and cones (B) in vertebrates
Paper: The cone visual cycle and its disorders: insights from zebrafish. Ioanna S. Koutroumpa, et al. Front Mol Neurosci. 2025 Nov 21;18(NA). PMC12678244, F2
Candidate Homo sapiens genes, from OCR of the figure and alias matching: RDH11, RDH5, RPE, RPE65, RGR, RDH10

Caption: Model for recycling of 11-cis retinal (RAL) for rods (A) and cones (B) in vertebrates. (A) The RPE-mediated visual cycle provides both rods (yellow) and cones (green) with recycled 11-cis-RAL (in dashed arrows). Upon excitation 11-cis-RAL is photoconverted to all-trans RAL that is converted by an all-trans retinol dehydrogenase 8 or 12 (RDH8/12)to all-trans ROL that is then shuttled to the RPE (in grey) and is subsequently converted to all-trans retinylesters (REs) by lecithin retinol acyltransferase LRAT. These all-trans REs are either stored in lipid droplets or isomerized by RPE65 to 11-cis-ROL and finally converted to 11-cis-RAL by another cis retinol dehydrogenase 5 or 11 (RDH5/11). 11-cis-RAL binds to CRALBP1 to prevent photodegradation and is supplemented at any time to the photoreceptor outer segments. Assisted transportation retinoids between the RPE and the photoreceptors is mediated by the IRBP. Additionally, RGR re-isomerizes all-trans-ROL in the RPE by absorbing blue light, independent of the visual cycle. (B) Cone photoreceptors have an additional pathway mediated by Müller Glia cells (in purple) with some still unidentified components. Among the identified proteins are RGR photoisomerase, CRALBP1 retinoid binding protein, RDH10 dehydrogenase, nonetheless the precise steps are not defined. Image created in BioRender
